Koduru2022 - Lactococcus lactis subsp. lactis IL1403 (BioModels MODEL2210190010): Other amino acid metabolism
Organism: Lactococcus lactis
6 reactions and 4 genes.

1. alanine racemase, EC 5.1.1.1
   L_Alanine <-> D-Alanine  (cytoplasm)
   Genes: COBRAProtein63

2. D alanine D alanine ligase reversible, EC 6.3.2.4
   2 D-Alanine + ATP <-> ADP + D Alanyl D alanine + H + Phosphate  (cytoplasm)
   Genes: COBRAProtein62

3. D-alanine-D-lactate ligase (reversible), EC 6.1.2.1
   D-Alanine + ATP + D-Lactate <-> ADP + D-Alanyl-D-lactate + Phosphate  (cytoplasm)
   Genes: COBRAProtein62

4. glutamate racemase, EC 5.1.1.3
   D-Glutamate <-> L_Glutamate  (cytoplasm)

5. UDP N acetylmuramoyl L alanine synthetase, EC 6.3.2.8
   L_Alanine + ATP + UDP N acetylmuramate -> ADP + H + Phosphate + UDP N acetylmuramoyl L alanine  (cytoplasm)
   Genes: COBRAProtein523

6. UDP N acetylmuramoyl L alanyl D glutamate synthetase, EC 6.3.2.9
   ATP + D-Glutamate + UDP N acetylmuramoyl L alanine -> ADP + H + Phosphate + UDP N acetylmuramoyl L alanyl D glutamate  (cytoplasm)
   Genes: COBRAProtein522